Target: KCa1.1
Class: voltage-gated ion channel
Family: Calcium- and sodium-activated potassium channels (KCa, KNa)
Genes: human KCNMA1; mouse Kcnma1; rat Kcnma1

Ligands:
Approved drug: 17β-estradiol (activator; pEC50 5.6; human; PMID 10489376)
Approved drug: mefenamic acid (activator; pEC50 4.0; human; PMID 14623761)
Approved drug: clotrimazole (channel blocker; pIC50 5.5; human; PMID 10428416)
Approved drug: tetrandrine (channel blocker; pIC50 5.0; human; PMID 1331975)
16,17-EpDPE (activator; pEC50 6.6; human; PMID 21187320)
BC5 (activator; pEC50 5.6; human; PMID 36351900)
BMS-191011 (activator; pEC50 5.6; human; PMID 17266205)
GoSlo-SR-5-69 (activator; pEC50 6.6; human; PMID 24561672)
NS004 (activator, non-selective; pEC50 4.5-5.0; human)
NS11021 (activator; pEC50 6.4; human; PMID 17636045)
NS11021 (activator; pEC50 4.7-5.0; human; PMID 17636045)
NS1619 (activator, non-selective; pEC50 5.4; human; PMID 8137869, 7589189)
NS1619 (activator; pEC50 4.5; rat; PMID 7589189)
NS1643 (activator, agonist; pEC50 5.2-5.7; human; PMID 8938721)
NS19504 (activator; pEC50 5.0; human; PMID 24951278)
dehydrosoyasaponin I (activator; pEC50 7.0; human; PMID 9758866)
flindokalner (activator; pEC50 6.5; human; PMID 11283675)
flindokalner (activator; pEC50 6.4-6.5; human; PMID 12481191)
magnolol (activator; pEC50 6.0; human; PMID 11809993)
rimtuzalcap (allosteric modulator, activation; human)
BmP09 (channel blocker; pIC50 7.6; human; PMID 15695820)
BmTx1 (channel blocker; pIC50 9.2; human; PMID 9354615)
BmTx2 (channel blocker; pIC50 9.5; human; PMID 9354615, 9730813)
ChTX-Lq2 (channel blocker; pIC50 7.4; human; PMID 2477548)
Lqh Tx 15-1 (channel blocker; pIC50 7.3; human; PMID 7533951)
Penitrem A (channel blocker; pIC50 8.2; human; PMID 22580348)
butantoxin (channel blocker; pIC50 7.3; human; PMID 10082164)
charybdotoxin (channel blocker, non-selective; pIC50 6.6; human; PMID 7543240)
iberiotoxin (channel blocker, non-selective; pIC50 6.6; human; PMID 1694175)
kaliotoxin (channel blocker; pIC50 7.7; human; PMID 1730708)
martentoxin (channel blocker; pIC50 7.1; human; PMID 24759175)
natrin (channel blocker; pIC50 7.5; human; PMID 16042391)
paxilline (channel blocker; pKi 8.7; mouse; PMID 8938726)
slotoxin (channel blocker; pIC50 8.8; human; blocks channels with β1 auxiliary subunit; PMID 11576530)
tetraethylammonium (channel blocker, non-selective; human)
toxin BmP09 (channel blocker; pEC50 7.6; rat; PMID 15695820)
verruculogen (channel blocker; pIC50 7.0; human; PMID 10666507)